lysophosphatidylcholine (cpd16818) in ModelSEED biochemistry

Formed in:
- 2 Lecithin <=> glycerophosphatidylcholine + lysophosphatidylcholine + acyl-acid (rxn13086)
Consumed in:
- lysophosphatidylcholine <=> glycerophosphatidylcholine + acyl-acid (rxn13047)